Pathway figure: Chronologically aging culture of yeast cells progresses through at least seven consecutive “checkpoints”, each of which defines yeast longevity
Paper: Mechanisms by Which Different Functional States of Mitochondria Define Yeast Longevity. Adam Beach, et al. Int J Mol Sci. 2015 Mar;16(3):5528-5554. PMC4394491, F3
Possible Homo sapiens genes, matched automatically to the figure's text: DECR1, GCGR, GLRA2, CHEK2, PPARD, AIFM3, AIF1, CASP1, CASP2, CASP4, CASP5, CASP6, CASP8, CASP9, CASP10, CASP12, CASP14, CASP3, CASP7, ATP8A2

Caption: A chronologically aging culture of yeast cells progresses through at least seven consecutive “checkpoints”, each of which defines yeast longevity. Checkpoint 1: The protein kinase Tor1 mitigates the synthesis of mitochondrial DNA-encoded enzymes of the oxidative phosphorylation (OXPHOS) system in mitochondria, thereby allowing to set up a certain rate of electron flow through the mitochondrial electron transport chain (ETC) and a certain value of mitochondrial membrane potential (ΔΨ). These two traits of mitochondrial functionality establish a magnitude of cell resistance to stresses and, thus, define the chronological lifespan of yeast. Caloric restriction extends yeast chronological lifespan by suppressing Tor1; Checkpoint 2: Mitochondria-generated NADPH is an electron donor for thioredoxin and glutathione reductase (TRR and GLR, respectively) systems outside of mitochondria. Both these systems delay yeast chronological aging by reducing the degree of oxidative damage to many proteins in various cellular locations; Checkpoint 3: The efficiency of coupled mitochondrial respiration defines the cellular concentration of trehalose, which in chronologically “young” yeast cells acts as a longevity-extending metabolite by enhancing cellular proteostasis; Checkpoint 4: If mitochondria-generated reactive oxygen species (ROS) in chronologically “young” yeast cells are maintained at a “hormetic” level, ROS extend chronological lifespan by: (1) activating the transcription factors Gis1, Msn2 and Msn4, which promote expression of many longevity-extending nuclear genes; and (2) stimulating the longevity-extending Tel1-Rad53-Rph1 signaling pathway, which reduces the extent of damage to telomeric DNA in the nucleus; Checkpoint 5: Amino acids that are synthesized in and released from mitochondria activate the TOR signaling pathway; this pathway accelerates chronological aging by simulating protein synthesis in the cytosol, attenuating transcription of many stress-response genes in the nucleus, and suppressing autophagy of dysfunctional organelles and macromolecules; Checkpoint 6: A release of cytochrome c, Aif1 and Nuc1 from fragmented mitochondria in chronologically “old” yeast cells stimulates caspase-dependent and caspase-independent modes of apoptotic cell death, thus limiting yeast chronological lifespan; Checkpoint 7: Yeast chronological lifespan is shortened by “liponecrosis”, a mode of cell death that in chronologically “old” yeast cells is triggered due to (1) a reduced ability of mitochondria to generate ATP for the incorporation of non-esterified (“free”) fatty acids (FFA) into neutral lipids (NL); (2) a decline in the efficiency of an autophagic degradation of aged and dysfunctional mitochondria; and (3) a rise in the efficiencies with which mitochondria generate and release ROS. Activation arrows and inhibition bars denote pro-aging processes (displayed in blue color) or anti-aging processes (displayed in red color). See the text for additional details.
